Category: MAPKAPK
Organism: Homo sapiens
Source: kinase.com, family

Members (5):
MAPKAPK2, MAPKAPK3, MAPKAPK5, MKNK1, MKNK2